OCH1 (SGD:S000003006)
GO-CAM causal activity model. Organism: Saccharomyces cerevisiae S288C.

Annotated activities:
- OCH1 has alpha-1,6-mannosyltransferase activity [mutant phenotype: PMID 8253757]
- OCH1 acts in protein N-linked glycosylation [mutant phenotype: PMID 7649302]
Other statements:
- OCH1 (located in Golgi cis cisterna) [direct assay: PMID 1628616]